Causal activity model. Organism: Danio rerio.

1. activity of dnajb6a [genetic interaction: PMID 38621658]
   is causally upstream of or within regulation of mitochondrion organization [genetic interaction: PMID 38621658]

2. activity of dnajb6b [genetic interaction: PMID 38621658]
   is causally upstream of or within regulation of mitochondrion organization [genetic interaction: PMID 38621658]

Gene products: dnajb6a, dnajb6b

Model: Regulation of mitochondrion organization enabled by dnajb6a Drer